XIRP1
Organism: Homo sapiens
Identifier: Q702N8
Protein name: Xin actin-binding repeat-containing protein 1

Regulation collected from pathway and interaction resources:
1. AR (Androgen receptor) regulates transcription of XIRP1 [HTRIdb; PMID 20610535]
2. hsa-miR-125a targets the mRNA of XIRP1 [miRTarBase; PMID 32716698]
3. Binding partners, no direction known: ENAH [ELM, LMPID; PMID 16631741]; EVL [ELM, LMPID; PMID 16631741]; FLNC [BioGRID, HINT, Lit-BM-17; PMID 23115302, 16631741]; NEBL [IntAct, Lit-BM-17; PMID 23985323]; VASP [ELM, IntAct, LMPID, Lit-BM-17; PMID 16631741]

Intercellular roles and location: intracellular